DNA Damage Reversal

Organism: Homo sapiens
Source: Reactome R-HSA-73942; GO: DNA repair (GO:0006281)

Parent pathway: DNA Repair
Child pathways:
- Reversible DNA damage induced by alkylating chemotherapeutic drugs
- MGMT-mediated DNA damage reversal
- Reversal of alkylation damage by DNA dioxygenases

DNA damage can be directly reversed by dealkylation (Mitra and Kaina 1993). Three enzymes play a major role in reparative DNA dealkylation: MGMT, ALKBH2 and ALKBH3. MGMT dealkylates O-6-methylguanine in a suicidal reaction that inactivates the enzyme (Daniels et al. 2000, Rasimas et al. 2004, Duguid et al. 2005, Tubbs et al. 2007), while ALKBH2 and ALKBH3 dealkylate 1-methyladenine, 3-methyladenine, 3-methylcytosine and 1-ethyladenine (Duncan et al. 2002, Dango et al. 2011).
Evidence (PubMed): 10747039, 17485252, 14691244, 22055184, 8434121, 15964013, 12486230

Genes (sub-pathways included) (8): ALKBH2, ALKBH3, ALKBH5, ASCC1, ASCC2, ASCC3, FTO, MGMT